Relations of Homo sapiens PLPP3 in HumanCyc, through Pathway Commons
Pathway Commons derived these pairs by rule from the database's reactions. Any PMIDs belong to those reactions, and may not test the pair.

PLPP3 catalyses a step that follows the step catalysed by GPLD1; NAPEPLD [PMID 16527816]; PLD1 [PMID 20359546]; PLD2 [PMID 3135804, 9395408, 9582313, 11182251]; PLD3; PLD4; PLD6.
PLPP3 catalyses a step that precedes the step catalysed by CEPT1 [PMID 10191259]; DAGLA [PMID 14610053]; DAGLB [PMID 14610053]; LIPE [PMID 8812477]; SELENOI [PMID 17132865].